Pathway figure: Biosynthetic pathway to AI-2
Paper: Inhibition of LuxS by S-Ribosylhomocysteine Analogues Containing a [4-Aza]Ribose Ring. Venkata L. A. Malladi, et al. Bioorg Med Chem. ;19(18):5507-5519. PMC3171632, F1

Caption: Biosynthetic pathway to AI-2. Enzymatic conversion of SRH to DPD by LuxS .
